Pathway figure: Hydrogel-mediated combination immunotherapy for bladder cancer
Paper: Hydrogel technologies in andrology: advances in research and prospective applications. Xinlei Guo, et al. Front Pharmacol. 2025;16(NA). PMC12336496, F4
Automatic matches of the figure's words to Homo sapiens gene names (unchecked): OTULIN, PDCD1, RPL17, SNCA, SPATA2, CRB3, CSF2, LAMC2

Caption: Hydrogel-mediated combination immunotherapy for bladder cancer. Shikonin–Ferric Ion Hydrogel in Tragacanth Gum (SHFe@TG) triggers ferroptosis-induced immunogenic cell death and enhances programmed cell-death protein-1 (PD-1) blockade by inhibiting the PI3K–AKT pathway. Recombinant Oncolytic Adenovirus Hydrogel (Adv-CRB3@gel) Co-Delivers Crumbs-3 (CRB3) and Granulocyte–Macrophage Colony-Stimulating Factor (GM-CSF), recruits T cells and remodels the tumour immune micro-environment
